# Scribble_complex_DLG5-LLGL2_variant
Type: complex
Organism: Homo sapiens
Identifier: SIGNOR-C506
Members: SCRIB, LLGL2, DLG5

Curated causal relations that act on it:
1. DLG5 (MAGUK scaffold protein DLG5) is a component of Scribble_complex_DLG5-LLGL2_variant (complex).
  Evidence (PMID 23397623; Homo sapiens): The Scribble polarity complex or module is one of the three polarity modules that regulate cell polarity in multiple epithelia including blood-tissue barriers. This protein complex is composed of Scribble, Lethal giant larvae (Lgl) and Discs large (Dlg), which are well conserved across species from fruitflies and worms to mammals.
2. LLGL2 (LLGL scribble cell polarity complex component 2) is a component of Scribble_complex_DLG5-LLGL2_variant (complex).
  Evidence (PMID 23397623; Homo sapiens): The Scribble polarity complex or module is one of the three polarity modules that regulate cell polarity in multiple epithelia including blood-tissue barriers. This protein complex is composed of Scribble, Lethal giant larvae (Lgl) and Discs large (Dlg), which are well conserved across species from fruitflies and worms to mammals.
3. SCRIB (Protein scribble homolog) is a component of Scribble_complex_DLG5-LLGL2_variant (complex).
  Evidence (PMID 23397623; Homo sapiens): The Scribble polarity complex or module is one of the three polarity modules that regulate cell polarity in multiple epithelia including blood-tissue barriers. This protein complex is composed of Scribble, Lethal giant larvae (Lgl) and Discs large (Dlg), which are well conserved across species from fruitflies and worms to mammals.